# ywoG

Organism: Bacillus subtilis 168
Source: DBTBS 4.1

Genes
Genes Synonyms Direction Genome position Function COG ID
ywoG
+ 3749487..3750677 COG2814G

Operon evidence: Genome analysis; downstream genes are on the opposite strand
Reference: Presecan E, et al. (1997), Genbank Z82987

Promoters

No Data

Terminator

Terminator sequence Absolute position Position from stop codon Free energy [kcal/mol] Downstream of
TGTCAGACTGCCGGGAAATCCCGGCAGTCTTTTTTCCATTAAAA
     >>>>>>>>>>    <<<<<<<<<<
3750685..3750708
8..31
-22.2
ywoG
